MNXR207256: reaction in the MetaNetX namespace

Reaction: hydrogencarbonate [side 1] + leukotriene C4 [side 2] + S-Glutathionyl-Ethacrynic-Acid [side 1] = hydrogencarbonate [side 2] + leukotriene C4 [side 1] + S-Glutathionyl-Ethacrynic-Acid [side 2]
Mass and charge balanced. Transport between compartments.

The same reaction in each source database:
- VMH r2223: Bicarbonate [cytosol] + leukotriene C4(2-) [extracellular] + S-Glutathionyl-Ethacrynic-Acid [cytosol] => Bicarbonate [extracellular] + leukotriene C4(2-) [cytosol] + S-Glutathionyl-Ethacrynic-Acid [extracellular]
